Reaction: 2 H2O + NADP+ + 2'-Norberbamunine <-> H+ + NADPH + O2 + (R)-N-Methylcoclaurine + (S)-Coclaurine (SABIO-RK)